Curated chemical-gene interactions, Comparative Toxicogenomics Database
Organism: Chrysemys picta bellii

The compound results in increased activity of protein:
- GRIN1 (PMID 16139540)

Compound: Okadaic Acid (MeSH D019319)
